# spore-specific protein
KEGG ortholog K16654

Functional classification:
* KEGG Orthology (KO) > Not Included in Pathway or Brite > Unclassified: signaling and cellular processes > Cell growth

References:
* From C et al. Characterization of a spore-specific protein of the Bacillus cereus group. FEMS Microbiol Lett 331:152-9 (2012) PMID:22458449
